Lactate induces synapse-specific potentiation on CA3 pyramidal cells of rat hippocampus
Lactate induces synapse-specific potentiation on CA3 pyramidal cells of rat hippocampus. Gabriel Herrera-López, et al. PLoS One. 2020;15(11):e0242309. PMC7660554, F8

A) Extracellular lactate activates a transmembrane Gs protein-coupled receptor and promotes dissociation of α and βγ subunits. The βγ subunits activate the inositol-1,4,5-trisphosphate 3-kinase (IP3-K) pathway and promotes activation of protein kinase C (PKC), probably through PDK1, a rich pleckstrin homology domain-residue protein that responds to PIP3. Activation of IP3-K may facilitate the incorporation of AMPA receptors on the synaptic terminals. It is likely that the active form of PKC also phosphorylates the NMDAR and promotes Ca2+ entry and CaMKII to enhance the synaptic strength of the RC synapses. At the RC synapse, lactate increases the EPSP-to-spike coupling. The identity of the ionic conductances underlying the EPSP-to-spike coupling in response to lactate remains to be determined. B) Presynaptic modulation of lactate at the RC and MF synapses. Upon its accumulation, lactate is transported to the intracellular milieu via the membranal monocarboxylate transporter 2 (MCT2) and metabolized to pyruvate by the enzyme lactate dehydrogenase (LDH). Then, acetylCoA derived from pyruvate enters the Krebs cycle to produce ATP and indirectly, adenosine. Because RC and especially MF terminals [] express the inhibitory adenosine A1 receptor, activation of the A1 receptor may be responsible for the depression of the synaptic transmission observed during lactate perfusion. Additionally, astrocytes as prime sources of extracellular ATP and lactate signaling [] may be involved in the synaptic plasticity of CA3 PC; however further experiments are required to prove this hypothesis. Bottom center: At the postsynaptic level, perfusion of lactate increases the action potential discharge of CA3 PC, by a mechanism sensitive to cholera toxin. The underlying conductances modulated by extracellular lactate operating the increased intrinsic excitability remains to be determined.
